# Mitomalcin (USAN/INN)
KEGG drug D05058

Efficacy:
- Antineoplastic

Cross-references:
- CAS: 11043-99-5
- PubChem: 47206785
